Vincristine
Bos taurus, Comparative Toxicogenomics Database, MeSH D014750

Interactions in context:
- ABCC1 protein results in decreased susceptibility to Vincristine (PMID 12067707)
